adenosylcobinamide-GDP salvage from cobinamide II (MetaCyc pathway; reactions matched in BKMS-react)

1. Adenosyl cobyrinate hexaamide + D-1-Aminopropan-2-ol O-phosphate + ATP <=> Adenosyl cobinamide phosphate + ADP + Orthophosphate
   enzyme: adenosylcobinamide-phosphate synthase (EC 6.3.1.10)
   note: natural substrates
   ids: KEGG R06529; MetaCyc RXN-6261; BRENDA BR48012
2. [reduced flavoprotein] + [corrinoid adenosyltranferase]-cob(II)inamide = [oxidized flavoprotein] + H+ + [corrinoid adenosyltranferase]-cob(I)inamide
   enzyme: no enzyme assigned
   note: natural substrates, generic, protein
   ids: MetaCyc RXN-19338
3. cob(II)inamide + [corrinoid adenosyltransferase] = [corrinoid adenosyltranferase]-cob(II)inamide
   enzyme: no enzyme assigned
   note: natural substrates, protein
   ids: MetaCyc RXN-19342
4. Adenosyl cobinamide phosphate + GTP <=> Adenosine-GDP-cobinamide + Diphosphate
   enzyme: adenosylcobinamide kinase (EC 2.7.1.156) [Escherichia coli K-12 cobU]; adenosylcobinamide-phosphate guanylyltransferase (EC 2.7.7.62) [Escherichia coli K-12 cobU]
   note: natural substrates
   ids: KEGG R05222; MetaCyc COBINPGUANYLYLTRANS-RXN; SABIO-RK 4833; BRENDA BR47996
5. ATP + [corrinoid adenosyltranferase]-cob(I)inamide + H+ = adenosylcobinamide + triphosphate + [corrinoid adenosyltransferase]
   enzyme: no enzyme assigned
   note: natural substrates, protein
   ids: MetaCyc RXN-19343
6. adenosylcobinamide + H2O = adenosylcobyric acid + (R)-1-aminopropan-2-ol
   enzyme: adenosylcobinamide hydrolase (EC 3.5.1.90)
   note: natural substrates
   ids: KEGG R05226; MetaCyc R346-RXN; BRENDA BR48301
Gene names in square brackets are Swiss-Prot proteins with that EC number.